MNXR196310: malonyl-CoA:hexanoyl-CoA malonyltransferase (3,5,7-trioxododecanoyl-CoA-forming)

Reaction: hexanoyl-CoA (MNXM1103616) + 3 malonyl-CoA (MNXM1106093) + 3 H(+) (MNXM1) = 3,5,7-Trioxododecanoyl-CoA (MNXM1372581) + 3 CO2 (MNXM13) + 3 CoA (MNXM727276)
Mass and charge balanced.
Compounds:
- hexanoyl-CoA (MNXM1103616; chebi:62620), C27H42N7O17P3S, charge -4, SMILES CCCCCC(=O)SCCNC(=O)CCNC(=O)[C@H](O)C(C)(C)COP(=O)([O-])OP(=O)([O-])OC[C@H]1O[C@@H](N2C=NC3=C2N=CN=C3N)[C@H](O)[C@@H]1OP(=O)([O-])[O-]
- malonyl-CoA (MNXM1106093; chebi:57384), C24H33N7O19P3S, charge -5, SMILES CC(C)(COP(=O)([O-])OP(=O)([O-])OC[C@H]1O[C@@H](N2C=NC3=C2N=CN=C3N)[C@H](O)[C@@H]1OP(=O)([O-])[O-])[C@@H](O)C(=O)NCCC(=O)NCCSC(=O)CC(=O)[O-]
- H(+) (MNXM1; mnx:PROTON), H, charge 1, SMILES [H+]
- 3,5,7-Trioxododecanoyl-CoA (MNXM1372581; seedM:cpd31093), C33H48N7O20P3S, charge -4, SMILES CCCCCC(=O)CC(O)=CC(=O)CC(=O)SCCNC(=O)CCNC(=O)[C@H](O)C(C)(C)COP(=O)([O-])OP(=O)([O-])OC[C@H]1O[C@@H](N2C=NC3=C(N)N=CN=C32)[C@H](O)[C@@H]1OP(=O)([O-])[O-]
- CO2 (MNXM13; chebi:16526), CO2, charge 0, SMILES O=C=O
- CoA (MNXM727276; chebi:57287), C21H32N7O16P3S, charge -4, SMILES CC(C)(COP(=O)([O-])OP(=O)([O-])OC[C@H]1O[C@@H](N2C=NC3=C2N=CN=C3N)[C@H](O)[C@@H]1OP(=O)([O-])[O-])[C@@H](O)C(=O)NCCC(=O)NCCS
EC numbers: 2.3.1.206 (3,5,7-trioxododecanoyl-CoA synthase)

The same reaction in each source database:
- ModelSEED rxn40058 (malonyl-CoA:hexanoyl-CoA malonyltransferase (3,5,7-trioxododecanoyl-CoA-forming)): 3 H+ + 3 Malonyl-CoA + Hexanoyl-CoA = 3 CoA + 3 CO2 + 3,5,7-Trioxododecanoyl-CoA
